Level of organisation: Molecular
Cell type: cell
Organ: organ
Component: process protein oxidation (GO:0018158), action increased
Upstream events: Increase, Reactive oxygen species; Increase, Oxidative Stress
Downstream events: Increase, Abnormal osmoregulation; Decrease, Coupling of oxidative phosphorylation; Decrease, Fatty acid beta-oxidation; Increase, Cell cycle disruption; Increase, Endoplasmic reticulum stress
Taxa (evidence): humans (high), mammals (high), fish (high), crustaceans (moderate), green algae (moderate)
Life stages: All life stages (moderate)
Sex: Unspecific (moderate)

Name: Increase, Protein oxidation
Key event 1767, AOP-Wiki

Part of:
- Excessive reactive oxygen species production leading to mortality (1) (AOP 327, as key event)
- Increase in reactive oxygen species leading to growth inhibition via protein oxidation and decreased cell proliferation (AOP 332, as key event)
- Increase in reactive oxygen species leading to growth inhibition via protein oxidation and cell death (AOP 333, as key event)
- Excessive reactive oxygen species leading to growth inhibition via protein oxidation and cell injury/death (AOP 596, as key event)
- Excessive reactive oxygen species leading to growth inhibition via protein oxidation and reduced cell proliferation (AOP 598, as key event)
- Excessive reactive oxygen species leading to growth inhibition via fatty acid oxidation and cell injury/death (AOP 599, as key event)
- Excessive reactive oxygen species leading to growth inhibition via fatty acid oxidation and reduced cell growth (AOP 600, as key event)
- Excessive reactive oxygen species leading to growth inhibition via fatty acid oxidation and reduced cell proliferation (AOP 601, as key event)
- Excessive reactive oxygen species leading to growth inhibition via protein oxidation and cell cycle disruption (AOP 603, as key event)
- ROS formation leading to growth inhibition modulated by the Keap1–Nrf2 antioxidant response (AOP 647, as key event)

How it works:
Protein oxidation refers to an increase in oxidative modification of proteins relative to an appropriate control state. Proteins are abundant and chemically diverse macromolecules that contain amino-acid side chains and peptide backbones susceptible to attack by ROS and related oxidants. Oxidation can lead to formation of protein carbonyls, oxidation of sulfur-containing amino acids such as cysteine and methionine, nitration or hydroxylation of aromatic residues, disulfide formation, S-glutathionylation, fragmentation, cross-linking, aggregation, altered folding and changes in enzymatic or structural function (Stadtman and Levine, 2003; Dalle-Donne et al., 2006; Fedorova et al., 2014).
The KE is defined by the observed or measured increase in oxidatively modified proteins rather than by a particular upstream stressor or downstream consequence. Protein oxidation can be reversible or irreversible depending on the chemical modification. Reversible thiol oxidation, disulfide formation, S-glutathionylation and methionine oxidation may participate in redox signaling and adaptive regulation, whereas irreversible carbonylation, backbone cleavage and protein aggregation are more commonly associated with protein dysfunction, proteostatic burden and cellular injury (Stadtman and Levine, 2003; Dalle-Donne et al., 2006; Reichmann et al., 2018).
Within oxidative stress AOPs, protein oxidation is an important molecular damage KE because it links redox imbalance to functional impairment of enzymes, structural proteins, signaling proteins and organelle proteins. In the ROS-growth AOP network, oxidation of mitochondrial respiratory proteins, cytoskeletal proteins or metabolic enzymes may contribute to decreased coupling of oxidative phosphorylation, impaired ATP production, altered cell cycle regulation, increased cell injury/death and reduced growth. However, these downstream consequences should be described on separate KER and AOP pages so that KE 1767 remains modular and reusable.

How it is measured or detected:
Protein oxidation can be measured using biochemical, immunochemical, fluorescence-based and proteomic approaches. No single method captures all forms of protein oxidation. Protein carbonylation is one of the most widely used and relatively stable indicators of oxidative protein damage, but other modifications such as methionine sulfoxide, cysteine oxidation, nitrotyrosine, S-glutathionylation and protein cross-linking may be more appropriate in particular biological contexts. Confidence is highest when the method directly detects a defined oxidized protein modification or oxidized peptide, and lower when broad assays are used without complementary specificity checks.
Measurement approach | Endpoint measured | Representative method names | Scientific confidence and limitations
Protein carbonyl assays | Protein carbonyl groups formed by direct oxidation or by adduction of reactive carbonyl species | DNPH derivatization with spectrophotometry, ELISA, immunoblotting or OxyBlot; hydrazide-based probes | Widely used, relatively stable and broadly accepted as a marker of protein oxidation. DNPH methods are sensitive but do not identify individual proteins unless combined with immunoblotting or proteomics. Carbonyls may arise from direct oxidation or from secondary reactions with lipid peroxidation products (Levine et al., 1990; Dalle-Donne et al., 2006; Fedorova et al., 2014).
Redox proteomics | Oxidized proteins or oxidized amino-acid residues at protein or peptide level | 2D gel electrophoresis plus anti-DNP immunoblotting; LC-MS/MS redox proteomics; carbonyl-reactive enrichment workflows | High mechanistic value because it can identify protein targets and modification sites. Requires careful sample handling, derivatization or enrichment, and appropriate bioinformatic analysis (McDonagh et al., 2005; Fedorova et al., 2014; Butterfield and Dalle-Donne, 2014).
Thiol oxidation assays | Oxidation state of protein thiols and disulfides | Biotin-switch methods; maleimide labeling; redox Western blot; differential alkylation; thiol redox proteomics | Useful for reversible cysteine oxidation and redox signaling. Interpretation depends on preservation of redox state during sampling and on whether reversible signaling events or irreversible damage are being assessed (Dalle-Donne et al., 2006; Reichmann et al., 2018).
S-glutathionylation assays | Protein S-glutathionylation as a reversible thiol redox modification | Anti-glutathione immunoblotting; redox proteomics; mass spectrometry | Mechanistically informative for redox regulation and oxidative stress responses. It may represent adaptive regulation rather than irreversible damage and should be interpreted in biological context (Dailianis et al., 2009; Zaffagnini et al., 2012).
Nitrotyrosine and other specific oxidized residue assays | Specific oxidized or nitrated amino-acid residues | Anti-nitrotyrosine immunoassays; LC-MS/MS; targeted proteomics | Provides higher chemical specificity for particular oxidant pathways, such as peroxynitrite-associated nitration, but does not capture all protein oxidation. Best used when the expected chemistry is known.
Advanced oxidation protein products and aggregate assays | Bulk oxidized protein products, cross-linked proteins or protein aggregates | AOPP assays; aggregate detection; protein insolubility assays | Useful for broad screening of oxidative protein burden but less specific than defined chemical or proteomic measurements. Should be interpreted as supportive evidence, especially when combined with carbonyl or mass-spectrometric endpoints.

Taxonomic applicability:
The biological domain of applicability for this KE is broad because proteins are universal biological macromolecules and many amino-acid residues are susceptible to oxidative modification. The KE is applicable wherever proteins are exposed to oxidants and where oxidative modification can be measured. It is therefore relevant across unicellular algae, invertebrates, fish, mammals, plants and human-derived cell systems. The evidence base is strongest in mammalian toxicology and biomedical studies, but ecotoxicological evidence supports relevance in algae, fish, mollusks and crustaceans.
The KE is not intrinsically limited by life stage or sex. However, the magnitude and toxicological importance of protein oxidation may be modified by antioxidant capacity, proteasomal and lysosomal degradation capacity, protein turnover, metal ion availability, oxygen availability, temperature, inflammatory status, nutritional status, mitochondrial activity, and exposure duration. Tissues or cells with high metabolic demand, high mitochondrial density, high inflammatory activity, or low proteostatic reserve may be especially susceptible.
Within the ROS-growth AOP network, this KE functions as a molecular damage event linking oxidative stress to downstream impairment of mitochondrial function and cellular injury. Nevertheless, the KE should remain modular. It may be reused in any AOP in which increased oxidative modification of proteins is measured or inferred as a discrete biological state, regardless of whether the downstream effect is impaired oxidative phosphorylation, cell death, altered signaling, immune dysfunction, neurotoxicity, growth inhibition or another adverse outcome.

References:
AOP-Wiki. 2026. Key Event 1767: Increase, Protein oxidation. AOP-Wiki. Available at: https://aopwiki.org/events/1767. Accessed 14 May 2026.
Almaida-Pagán PF, Lucas-Sánchez A, Tocher DR. 2014. Changes in mitochondrial membrane composition and oxidative status during rapid growth, maturation and aging in zebrafish, Danio rerio. Biochimica et Biophysica Acta - Molecular and Cell Biology of Lipids 1841(7):1003-1011. https://doi.org/10.1016/j.bbalip.2014.04.004.
Butterfield DA, Dalle-Donne I. 2014. Redox proteomics: from protein modifications to cellular dysfunction and diseases. Mass Spectrometry Reviews 33(1):1-6. https://doi.org/10.1002/mas.21382.
Dailianis S, Patetsini E, Kaloyianni M. 2009. The role of signaling molecules on actin glutathionylation and protein carbonylation induced by cadmium in hemocytes of mussel Mytilus galloprovincialis. Journal of Experimental Biology 212(22):3612-3620. https://doi.org/10.1242/jeb.031211.
Dalle-Donne I, Aldini G, Carini M, Colombo R, Rossi R, Milzani A. 2006. Protein carbonylation, cellular dysfunction, and disease progression. Journal of Cellular and Molecular Medicine 10(2):389-406. https://doi.org/10.1111/j.1582-4934.2006.tb00407.x.
Fedorova M, Bollineni RC, Hoffmann R. 2014. Protein carbonylation as a major hallmark of oxidative damage: update of analytical strategies. Mass Spectrometry Reviews 33(2):79-97. https://doi.org/10.1002/mas.21381.
Levine RL, Garland D, Oliver CN, Amici A, Climent I, Lenz AG, Ahn BW, Shaltiel S, Stadtman ER. 1990. Determination of carbonyl content in oxidatively modified proteins. Methods in Enzymology 186:464-478. https://doi.org/10.1016/0076-6879(90)86141-H.
Martínez M, Rodríguez-Graña L, Santos L, Denicola A, Calliari D. 2020. Long-term exposure to salinity variations induces protein carbonylation in the copepod Acartia tonsa. Journal of Experimental Marine Biology and Ecology 526:151337. https://doi.org/10.1016/j.jembe.2020.151337.
McDonagh B, Tyther R, Sheehan D. 2005. Carbonylation and glutathionylation of proteins in the blue mussel Mytilus edulis detected by proteomic analysis and Western blotting: actin as a target for oxidative stress. Aquatic Toxicology 73(3):315-326. https://doi.org/10.1016/j.aquatox.2005.03.020.
Mukherjee K, Chio TI, Sackett DL, Bane SL. 2015. Detection of oxidative stress-induced carbonylation in live mammalian cells using a hydrazine-based fluorescent probe. Free Radical Biology and Medicine 84:11-21. https://doi.org/10.1016/j.freeradbiomed.2015.03.011.
Parvez S, Raisuddin S. 2005. Protein carbonyls: novel biomarkers of exposure to oxidative stress-inducing pesticides in freshwater fish Channa punctata (Bloch). Environmental Toxicology and Pharmacology 20(1):112-117. https://doi.org/10.1016/j.etap.2004.11.002.
Reichmann D, Voth W, Jakob U. 2018. Maintaining a healthy proteome during oxidative stress. Molecular Cell 69(2):203-213. https://doi.org/10.1016/j.molcel.2017.12.021.
Sokolov EP, Markert S, Hinzke T, Hirschfeld C, Becher D, Ponsuksili S, Sokolova IM. 2019. Effects of hypoxia-reoxygenation stress on mitochondrial proteome and bioenergetics of the hypoxia-tolerant marine bivalve Crassostrea gigas. Journal of Proteomics 194:99-111. https://doi.org/10.1016/j.jprot.2018.12.009.
Stadtman ER, Levine RL. 2003. Free radical-mediated oxidation of free amino acids and amino acid residues in proteins. Amino Acids 25(3-4):207-218. https://doi.org/10.1007/s00726-003-0011-2.
Tseng YC, Chen RD, Lucassen M, Schmidt MM, Dringen R, Abele D, Hwang PP. 2011. Exploring uncoupling proteins and antioxidant mechanisms under acute cold exposure in brains of fish. PLoS ONE 6(3):e18180. https://doi.org/10.1371/journal.pone.0018180.
Zaffagnini M, Bedhomme M, Groni H, Marchand CH, Puppo C, Gontero B, Cassier-Chauvat C, Decottignies P, Lemaire SD. 2012. Glutathionylation in the photosynthetic model organism Chlamydomonas reinhardtii: a proteomic survey. Molecular & Cellular Proteomics 11(2):M111.014142. https://doi.org/10.1074/mcp.M111.014142.